Candidate Homo sapiens genes, from OCR of the figure and alias matching: BECN1, HSP90AA1, MTOR

Caption: Schematic illustration of influenza virus interaction with autophagy. Influenza virus induces mitochondrial damage through viral NP and PB1-F2 proteins by release of ROS and IFN dysregulation that induces viral replication. The NP and M2 viral proteins, by attachment to LC3 and NS1 proteins through the interaction of BECN1 with PK3C3, induce autophagosome accumulation. Upregulation of HSP90AA1 and the involvement of the AKT/mTOR signaling pathway following viral infection cause autophagosome accumulation. This figure was created with BioRender.com. Licensing Right: HP27RKPZNV
Paper: Autophagy and Respiratory Viruses: Mechanisms, Viral Exploitation, and Therapeutic Insights. Farnaz Aligolighasemabadi, et al. Cells. 2025 Mar;14(6). PMC11941543, F2
Pathway figure: Influenza virus interaction with autophagy
